A human gene variant entry

[Variations]
mutations; OmimVar: 120130

[Networks]
Cytoskeleton in muscle cells (nt06539)

[Diseases]
Autosomal dominant pontine microangiopathy and leukoencephalopathy (H02718)

This variant is COL4A1 mutation.
KEGG variant 1282v2, Homo sapiens
Type: Gain of function
Gene: COL4A1  collagen type IV alpha 1 chain

[References]
Kikumoto M et al. 'Raisin bread sign' feature of pontine autosomal dominant microangiopathy and leukoencephalopathy. Brain Commun 5:fcad281 (2023) PMID:37953842
